# C1c-C5a:N1a+*-*+O5a:C1c+C6a-C1c+C6a
KEGG reaction class RC00036 (atom-type changes at the reaction centre, the different atoms and the matched atoms)

[Substrate-product pairs]
* 2-Oxo-3-hydroxy-4-phosphobutanoate / O-Phospho-4-hydroxy-L-threonine
* L-threo-3-Methylaspartate / Methyloxaloacetate
* 3-Methyl-2-oxobutanoic acid / L-Valine
* L-Isoleucine / (S)-3-Methyl-2-oxopentanoic acid
* (3S)-2-Oxo-3-phenylbutanoate / (2S,3S)-3-Methylphenylalanine

[Reactions]
* O-Phospho-4-hydroxy-L-threonine + 2-Oxoglutarate <=> 2-Oxo-3-hydroxy-4-phosphobutanoate + L-Glutamate (R05085)
* L-threo-3-Methylaspartate + 2-Oxoglutarate <=> Methyloxaloacetate + L-Glutamate (R04269)
* L-Valine + NADP+ + H2O <=> 3-Methyl-2-oxobutanoic acid + Ammonia + NADPH + H+ (R01212)
* L-Isoleucine + NAD+ + H2O <=> (S)-3-Methyl-2-oxopentanoic acid + Ammonia + NADH + H+ (R02196)
* L-Valine + Pyruvate <=> 3-Methyl-2-oxobutanoic acid + L-Alanine (R01215)
* L-Valine + 2-Oxoglutarate <=> 3-Methyl-2-oxobutanoic acid + L-Glutamate (R01214)
* L-Valine + (S)-3-Methyl-2-oxopentanoic acid <=> 3-Methyl-2-oxobutanoic acid + L-Isoleucine (R02200)
* (2S,3S)-3-Methylphenylalanine + 2-Oxoglutarate <=> (3S)-2-Oxo-3-phenylbutanoate + L-Glutamate (R10845)
* L-Valine + H2O + NAD+ <=> 3-Methyl-2-oxobutanoic acid + Ammonia + NADH + H+ (R01434)
* L-Isoleucine + 2-Oxoglutarate <=> (S)-3-Methyl-2-oxopentanoic acid + L-Glutamate (R02199)
* L-Isoleucine + H2O + Oxygen <=> (S)-3-Methyl-2-oxopentanoic acid + Ammonia + Hydrogen peroxide (R02197)

[Pathways]
* Valine, leucine and isoleucine degradation (rn00280)
* Valine, leucine and isoleucine biosynthesis (rn00290)
* C5-Branched dibasic acid metabolism (rn00660)
* Vitamin B6 metabolism (rn00750)
* Pantothenate and CoA biosynthesis (rn00770)
* Glucosinolate biosynthesis (rn00966)
* Metabolic pathways (rn01100)
* Biosynthesis of secondary metabolites (rn01110)
* 2-Oxocarboxylic acid metabolism (rn01210)
* Biosynthesis of amino acids (rn01230)
* Biosynthesis of cofactors (rn01240)

[Orthologs]
* leucine dehydrogenase [EC:1.4.1.9] (K00263)
* valine dehydrogenase (NAD+) [EC:1.4.1.23] (K00271)
* branched-chain amino acid aminotransferase [EC:2.6.1.42] (K00826)
* phosphoserine aminotransferase [EC:2.6.1.52] (K00831)
* aromatic-amino-acid transaminase [EC:2.6.1.57] (K00832)
* valine--pyruvate aminotransferase [EC:2.6.1.66] (K00835)
* L-amino-acid oxidase [EC:1.4.3.2] (K03334)
* alanine-synthesizing transaminase [EC:2.6.1.66 2.6.1.2] (K14260)
